Category: Hyaline Membrane Disease
Organism: Homo sapiens
Source: DisGeNet, disease

Members (3):
ABCA3, SFTPB, SFTPC